A logical model


Species
- TNFa: levels 0-1; fixed
- EGF: levels 0-1; fixed
- IL6: levels 0-1; fixed
- IGF_1: levels 0-1; fixed
- Survival: levels 0-1
- Cell_cycle: levels 0-1
- MYC: levels 0-1
- Caspase8: levels 0-1. Description: Involved in the activation cascade of caspases responsible for apoptosis execution.   HGNC: CASP3 CASP7   Uniprot: P42574 (CASP3_HUMAN) P55210 (CASP7_HUMAN)   Observation: Expressed in AGS. No known mutations in AGS. Caspase 3 reported to be inactive in unperturbed AGS cells in 4 publications (PMID 22963678, 22961809, 21245990, 19755509)
- Caspase9: levels 0-1. Description: Involved in the activation cascade of caspases responsible for apoptosis execution.   HGNC: CASP3 CASP7   Uniprot: P42574 (CASP3_HUMAN) P55210 (CASP7_HUMAN)   Observation: Expressed in AGS. No known mutations in AGS. Caspase 3 reported to be inactive in unperturbed AGS cells in 4 publications (PMID 22963678, 22961809, 21245990, 19755509)
- p53: levels 0-1
- AR: levels 0-1
- AKT: levels 0-1
- EGFR: levels 0-1
- RPS6: levels 0-1
- IKKa: levels 0-1
- Jak: levels 0-1
- TNFR: levels 0-1
- mTOR: levels 0-1
- RAS: levels 0-1
- Stat3: levels 0-1
- PI3K: levels 0-1
- NFkB: levels 0-1
- GSK3a: levels 0-1
- IL6R: levels 0-1
- HSP27: levels 0-1
- p38: levels 0-1
- Rac: levels 0-1
- beta_catenin: levels 0-1
- MEK: levels 0-1
- ERK1_2: levels 0-1
- JNK: levels 0-1
- IGF1_R: levels 0-1
- DHT: levels 0-1
- Stress: levels 0-1

Logical rules
- Survival: level 1 if (Cell_cycle and not MYC and not Caspase8 and not Caspase9) or (Cell_cycle and MYC and not Caspase8) or (Cell_cycle and MYC and Caspase8 and not Caspase9); otherwise 0
   inputs: Caspase9 (inhibits), Cell_cycle (activates), MYC (activates), Caspase8 (inhibits)
- Cell_cycle: level 1 if (not RPS6 and ERK1_2) or RPS6; otherwise 0
   inputs: RPS6 (activates), ERK1_2 (activates)
- MYC: level 1 if (not AR and not beta_catenin and JNK) or (not AR and beta_catenin) or AR; otherwise 0
   inputs: JNK (activates), AR (activates), beta_catenin (activates)
- Caspase8: level 1 if TNFR:1; otherwise 0
   inputs: TNFR (activates)
   PMID 22963678, PMID 22961809, PMID 21245990, PMID 19755509
- Caspase9: level 1 if p53:1; otherwise 0
   inputs: p53 (activates)
   PMID 22963678, PMID 22961809, PMID 21245990, PMID 19755509
- p53: level 1 if not NFkB and p38:1; otherwise 0
   inputs: p38 (activates), NFkB (inhibits)
- AR: level 1 if not DHT and AKT:1; otherwise 0
   inputs: DHT (activates), AKT (activates)
- AKT: level 1 if PI3K:1; otherwise 0
   inputs: PI3K (activates)
- EGFR: level 1 if EGF:1; otherwise 0
   inputs: EGF (activates)
- RPS6: level 1 if mTOR; otherwise 0
   inputs: mTOR (activates)
- IKKa: level 1 if not p53 and TNFR:1; otherwise 0
   inputs: p53 (inhibits), TNFR (activates)
- Jak: level 1 if IL6R:1; otherwise 0
   inputs: IL6R (activates)
- TNFR: level 1 if TNFa:1; otherwise 0
   inputs: TNFa (activates)
- mTOR: level 1 if AKT; otherwise 0
   inputs: AKT (activates)
- RAS: level 1 if (not EGFR and Jak) or EGFR; otherwise 0
   inputs: EGFR (activates), Jak (activates)
- Stat3: level 1 if Jak:1; otherwise 0
   inputs: Jak (activates)
- PI3K: level 1 if (not AR and not EGFR and IGF1_R) or (not AR and EGFR) or AR; otherwise 0
   inputs: EGFR (activates), AR (activates), IGF1_R (activates)
- NFkB: level 1 if IKKa:1; otherwise 0
   inputs: IKKa (activates)
- GSK3a: level 1 if AKT; level 1 if active inputs are exactly {}; otherwise 0
   inputs: AKT (inhibits)
- IL6R: level 1 if IL6:1; otherwise 0
   inputs: IL6 (activates)
- HSP27: level 1 if p38; otherwise 0
   inputs: p38 (activates)
- p38: level 1 if Rac; otherwise 0
   inputs: Rac (activates)
- Rac: level 1 if (not RAS and Stress) or RAS; otherwise 0
   inputs: Stress (activates), RAS (activates)
- beta_catenin: level 1 if GSK3a; level 1 if active inputs are exactly {}; otherwise 0
   inputs: GSK3a (inhibits)
- MEK: level 1 if RAS; otherwise 0
   inputs: RAS (activates)
- ERK1_2: level 1 if MEK; otherwise 0
   inputs: MEK (activates)
- JNK: level 1 if (not TNFR and Rac) or TNFR; otherwise 0
   inputs: Rac (activates), TNFR (activates)
- IGF1_R: level 1 if IGF_1:1; otherwise 0
   inputs: IGF_1 (activates)

This is PKN (GINsim logical model, repository sysbio-curie/Logical_modelling_pipeline).